One subsystem of Casini2022 - Methanothermobacter marburgensis Marburg (BioModels MODEL2211290003), a genome-scale metabolic model of Methanothermobacter marburgensis str. Marburg: 4 reactions and 5 genes.

1. 2-aceto-2-hydroxybutanoate synthase, acetolactate synthase, EC 2.2.1.6
   2-Oxobutanoate, 2-Oxobutyrate, 2-ketobutyric acid + Intracellular proton, H+_c + Pyruvate <=> (S)-2-Aceto-2-hydroxybutanoate, (S)-2-Hydroxy-2-ethyl-3-oxobutanoate + CO2  (cytosol)
   Genes: ISG34_00150 and ISG34_00155

2. Ketol-acid reductoisomerase (2-Acetolactate), EC 1.1.1.86
   (S)-2-Aceto-2-hydroxybutanoate, (S)-2-Hydroxy-2-ethyl-3-oxobutanoate + Intracellular proton, H+_c + NADPH <=> (R)-2,3-Dihydroxy-3-methylpentanoate + NADP+, coenzyme II  (cytosol)
   Genes: ISG34_00145

3. Dihydroxy-acid dehydratase (2,3-dihydroxy-3-methylpentanoate), EC 4.2.1.9
   (R)-2,3-Dihydroxy-3-methylpentanoate => (S)-3-Methyl-2-oxopentanoate + H2O  (cytosol)
   Genes: ISG34_00180

4. Isoleucine transaminase, EC 2.6.1.42
   (S)-3-Methyl-2-oxopentanoate + L-Glutamate <=> 2-Oxoglutarate + L-Isoleucine, 2-Amino-3-methylvaleric acid  (cytosol)
   Genes: ISG34_00085

Genes: ISG34_00150, ISG34_00155, ISG34_00145, ISG34_00180, ISG34_00085

Subsystem: Amino Acids (Isoleucine)